L-arginine biosynthesis in Cyanidioschyzon merolae (strain NIES-3377 / 10D) (Unicellular red alga)

Class: Amino-acid biosynthesis

Sub-pathway: N(2)-acetyl-L-ornithine from L-glutamate
Step 2 of 4: Acetylglutamate kinase, gene argB, UniProt Q85FW5, EC 2.7.2.8
  N-acetyl-L-glutamate + ATP = N-acetyl-L-glutamyl 5-phosphate + ADP [RHEA:14629]
  Location: Plastid, chloroplast
  Function: Catalyzes the ATP-dependent phosphorylation of N-acetyl-L-glutamate.
  Evidence for the pathway: by sequence model
